Causal activity model. Organism: Saccharomyces cerevisiae S288C.

1. 3-oxoacyl-[acyl-carrier-protein] synthase activity, enabled by FAS2 [automatically integrated combinatorial: GO_REF:0000123]
   O-(S-malonylpantetheine-4'-phosphoryl)serine(2-) residue + hydron + myristoyl-[acyl-carrier protein] => 3-oxopalmitoyl-[acyl-carrier protein] + carbon dioxide [GO_REF:0000123]
   occurs in: cytosol [GO_REF:0000123]
   part of: fatty acid biosynthetic process [GO_REF:0000123]
   provides input for step 3 (OAR1 3-oxoacyl-[acyl-carrier-protein] reductase (NADPH) activity) [automatically integrated combinatorial: GO_REF:0000123]; step 2 (FAS2 3-oxoacyl-[acyl-carrier-protein] reductase (NADPH) activity) [automatically integrated combinatorial: GO_REF:0000123]
2. 3-oxoacyl-[acyl-carrier-protein] reductase (NADPH) activity, enabled by FAS2 [automatically integrated combinatorial: GO_REF:0000123]
   3-oxopalmitoyl-[acyl-carrier protein] + NADPH(4-) + hydron => (3R)-3-hydroxypalmitoyl-pantetheine-4-phosphorylserine residue + NADP(3-) [GO_REF:0000123]
   occurs in: cytosol [GO_REF:0000123]
   part of: fatty acid biosynthetic process [GO_REF:0000123]
   provides input for step 4 (FAS1 (3R)-hydroxyacyl-[acyl-carrier-protein] dehydratase activity) [automatically integrated combinatorial: GO_REF:0000123]
3. 3-oxoacyl-[acyl-carrier-protein] reductase (NADPH) activity, enabled by OAR1 [automatically integrated combinatorial: GO_REF:0000123]
   3-oxopalmitoyl-[acyl-carrier protein] + hydron + NADPH(4-) => (3R)-3-hydroxypalmitoyl-pantetheine-4-phosphorylserine residue + NADP(3-) [GO_REF:0000123]
   occurs in: cytosol [GO_REF:0000123]
   part of: fatty acid biosynthetic process [GO_REF:0000123]
   provides input for step 4 (FAS1 (3R)-hydroxyacyl-[acyl-carrier-protein] dehydratase activity) [automatically integrated combinatorial: GO_REF:0000123]
4. (3R)-hydroxyacyl-[acyl-carrier-protein] dehydratase activity, enabled by FAS1 [automatically integrated combinatorial: GO_REF:0000123]
   (3R)-3-hydroxypalmitoyl-pantetheine-4-phosphorylserine residue => trans-Hexadec-2-enoyl-[acp] + water [GO_REF:0000123]
   occurs in: cytosol [GO_REF:0000123]
   part of: fatty acid biosynthetic process [GO_REF:0000123]
   provides input for step 5 (FAS1 enoyl-[acyl-carrier-protein] reductase (NADPH) activity) [automatically integrated combinatorial: GO_REF:0000123]
5. enoyl-[acyl-carrier-protein] reductase (NADPH) activity, enabled by FAS1 [automatically integrated combinatorial: GO_REF:0000123]
   trans-Hexadec-2-enoyl-[acp] + hydron + NADPH(4-) => NADP(3-) + palmitoyl-[acyl-carrier protein] [GO_REF:0000123]
   occurs in: cytosol [GO_REF:0000123]
   part of: fatty acid biosynthetic process [GO_REF:0000123]
   provides input for step 6 (FAS1 palmitoyltransferase activity) [automatically integrated combinatorial: GO_REF:0000123]
6. palmitoyltransferase activity, enabled by FAS1 [automatically integrated combinatorial: GO_REF:0000123]
   coenzyme A(4-) + palmitoyl-[acyl-carrier protein] => holo-[acyl-carrier protein] + palmitoyl-CoA(4-) [GO_REF:0000123]
   occurs in: cytosol [GO_REF:0000123]
   part of: fatty acid biosynthetic process [GO_REF:0000123]
   provides input for step 7 (TES1 fatty acyl-CoA hydrolase activity) [automatically integrated combinatorial: GO_REF:0000123]
7. fatty acyl-CoA hydrolase activity, enabled by TES1 [direct assay: PMID 10092594]
   water + palmitoyl-CoA(4-) => hydron + coenzyme A(4-) + hexadecanoate [GO_REF:0000123]
   occurs in: cytosol [GO_REF:0000123]
   part of: fatty acid biosynthetic process [GO_REF:0000123]

Gene products: FAS1, FAS2, OAR1, TES1

Model: palmitate biosynthesis